Organism: Synechococcus sp. (strain CC9605)

Member: Glycogen synthase, gene glgA (Syncc9605_1126), UniProt Q3AKK1, EC 2.4.1.21
  [(1->4)-alpha-D-glucosyl](n) + ADP-alpha-D-glucose = [(1->4)-alpha-D-glucosyl](n+1) + ADP + H(+) [RHEA:18189]
  Function: Synthesizes alpha-1,4-glucan chains using ADP-glucose.
  Evidence for the pathway: by sequence model
Member: 1,4-alpha-glucan branching enzyme GlgB, gene glgB (Syncc9605_1018), UniProt Q3AKV6, EC 2.4.1.18
  Transfers a segment of a (1->4)-alpha-D-glucan chain to a primary hydroxy group in a similar glucan chain.
  Evidence for the pathway: by sequence model

Pathway: glycogen biosynthesis (glycan biosynthesis) in Synechococcus sp. (strain CC9605).
